Crtap (MGI:MGI:1891221)
Organism: Mus musculus
Type: Gene Ontology causal activity model

Annotated activities:
- Crtap acts causally upstream of or within peptidyl-proline hydroxylation to 3-hydroxy-L-proline (occurs in cartilage) [mutant phenotype: PMID 17055431]
Other statements:
- Crtap (located in endoplasmic reticulum (part of chondrocyte)) [direct assay: PMID 17055431]